1,4-phenylenebis(methylene)selenocyanate
Mus musculus, Comparative Toxicogenomics Database, MeSH C074153

1,4-phenylenebis(methylene)selenocyanate results in decreased expression of protein:
- Ctnnb1 (PMID 10753194)

1,4-phenylenebis(methylene)selenocyanate results in decreased activity of protein:
- Ptgs2 (PMID 10753194)
